pyrin domain-only protein 3
KEGG ortholog K20916
Symbol: POP3

Pathways
- NOD-like receptor signaling pathway (map04621)

Genes in model organisms
- Homo sapiens (human): PYDC5

References
- Andree B et al. Isolation and characterization of the novel popeye gene family expressed in skeletal muscle and heart. Dev Biol 223:371-82 (2000) PMID:10882522
